CPEB2 (Homo sapiens): relations recorded in Comparative Toxicogenomics Database
Gene-to-gene relations here were derived automatically, often by joining two papers through a shared chemical. They need not mean that one gene acts on the other.

CPEB2 has its expression controlled by INS [PMID 28628672]; NOG [PMID 27188386].
CPEB2 has its state changed by AQP7 [PMID 11972053, 32406909]; AQP9 [PMID 11972053, 19341753, 32406909]; AS3MT [PMID 28537708, 32406909]; CTSL [PMID 23968587, 32406909]; GSTO1 [PMID 16930657, 32406909]; PNP [PMID 12928150, 19248796, 32406909]; SLCO1B1 [PMID 16479312, 32406909].
CPEB2 is affected by (-)-demecolcine [PMID 23649840]; (-)-epigallocatechin 3-gallate [PMID 22079256]; 17beta-estradiol [PMID 17555868, 20660070, 31614463, 32145629]; 2,2',4,4'-Tetrabromodiphenyl ether [PMID 19095052]; 2,3,7,8-tetrachlorodibenzodioxine [PMID 17555868, 33387578]; 3-isobutyl-1-methyl-7H-xanthine [PMID 28628672]; 4,4'-sulfonyldiphenol [PMID 28628672]; Copper [PMID 20971185]; FR900359 [PMID 37730182]; Lactic Acid [PMID 30851411]; N(alpha)-methyl-L-tryptophan [PMID 31054353]; Resveratrol [PMID 19167446]; Vincristine [PMID 23649840]; aflatoxin B1 [PMID 27153756]; all-trans-retinoic acid [PMID 21934132, 33167477]; aristolochic acid A [PMID 33212167]; arsenite(3-) [PMID 32406909]; benzo[a]pyrene [PMID 21632981]; bis(2-ethylhexyl) phthalate [PMID 31163220]; bisphenol A [PMID 28628672]; bisphenol F [PMID 28628672]; butanal [PMID 26079696]; caffeine [PMID 35688186]; calcitriol [PMID 16002434, 21592394]; chromium(6+) [PMID 30690063].
CPEB2 is affected by cisplatin [PMID 27392435]; coumestrol [PMID 19167446]; crocidolite asbestos [PMID 18687144]; cyclosporin A [PMID 20106945, 25562108]; dexamethasone [PMID 28628672]; diazinon [PMID 22964155]; dorsomorphin [PMID 27188386]; doxorubicin [PMID 29803840]; ethyl methanesulfonate [PMID 23649840]; folic acid [PMID 21867686]; formaldehyde [PMID 23649840]; indometacin [PMID 28628672]; mercury dibromide [PMID 26272509, 27188386]; methotrexate [PMID 24449571]; methyl methanesulfonate [PMID 23649840]; methylisothiazolinone [PMID 31629900]; methylmercury chloride [PMID 23179753, 26272509, 27188386]; nickel atom [PMID 25583101]; ozone [PMID 35430440]; p-chloromercuribenzoic acid [PMID 26272509, 27188386]; paracetamol [PMID 29067470, 33387578]; pentanal [PMID 26079696]; phenylmercury acetate [PMID 26272509, 27188386]; potassium chromate [PMID 22079256, 22714537]; progesterone [PMID 20660070].
CPEB2 is affected by sodium arsenite [PMID 34032870]; sulforaphane [PMID 31838189]; temozolomide [PMID 31758290]; testosterone [PMID 21592394]; thimerosal [PMID 27188386]; trichostatin A [PMID 26272509, 27188386]; triclosan [PMID 30510588]; urethane [PMID 28818685]; valproic acid [PMID 29154799]; zoledronic acid [PMID 24714768].
CPEB2 is in a complex with G3BP1.